Relations of Homo sapiens NDUFAB1 in HumanCyc, through Pathway Commons
The pairs below are inferred automatically from reactions and complexes. Any citations are for those, not for the pair itself.

NDUFAB1 has its state changed by CBR4 [PMID 25203508]; HSD17B8 [PMID 25203508].